MNXR97975: Ethanolamine transport in via proton symport

Reaction: PMF (MNXM01) [side 1] + ethanolamine (MNXM218) [side 1] = PMF (MNXM01) [side 2] + ethanolamine (MNXM218) [side 2]
Mass and charge balanced. Transport between compartments.
EC numbers: 2.A.3.5.-

The same reaction in each source database:
- BiGG ETHAt2pp (Ethanolamine transport in via proton symport): Ethanolamine [cytosol] + H+ [cytosol] = Ethanolamine [periplasm] + H+ [periplasm]
- BiGG ETHAt6 (Ethanolamine transport inout via proton symport): Ethanolamine [cytosol] + H+ [cytosol] = Ethanolamine [extracellular] + H+ [extracellular]
- ModelSEED rxn05551 (ethanolamine transport in/out via proton symport; ETHAt6; ethanolamine transport in via proton symport): H+ [outside] + Aminoethanol [outside] = H+ [inside] + Aminoethanol [inside]
- ModelSEED rxn08423 (ethanolamine transport in via proton symport; ETHAt2pp; ethanolamine transport in/out via proton symport): H+ [outside] + Aminoethanol [outside] = H+ [inside] + Aminoethanol [inside]
- VMH ETHAt2: h [extracellular] + Ethanolamine [extracellular] => h [cytosol] + Ethanolamine [cytosol]
- VMH ETHAt2pp: h [periplasm] + Ethanolamine [periplasm] => h [cytosol] + Ethanolamine [cytosol]
